Lorlatinib (JAN/USAN/INN)
KEGG drug D11012
Also called: Lorbrena (TN)

## Properties
Formula: C21H19FN6O2
Exact mass: 406.1554
Mol weight: 406.41

## Efficacy
Antineoplastic, Tyrosine kinase inhibitor

## Diseases
Non-small cell lung cancer (ALK positive)

## Targets
EML4-ALK [HSA_VAR:238v1]
ALK (CD246)
ROS1

## Pathways of the targets
Pathways in cancer (hsa05200)
Non-small cell lung cancer (hsa05223)

## Networks
Non-small cell lung cancer (nt06266)

## Metabolism
Enzyme: CYP3A

## Interactions
CYP induction: CYP3A
Transporter induction: ABCB1

## Class
Antineoplastic
DG01918  Tyrosine kinase inhibitor
DG03136  ALK inhibitor
Metabolizing enzyme substrate
DG01633  CYP3A/CYP3A4 substrate
Metabolizing enzyme inducer
DG02853  CYP3A/CYP3A4 inducer
Transporter inducer
DG01893  ABCB1 inducer

## Classification
Anatomical Therapeutic Chemical (ATC) classification > L ANTINEOPLASTIC AND IMMUNOMODULATING AGENTS > L01 ANTINEOPLASTIC AGENTS > L01E PROTEIN KINASE INHIBITORS > L01ED Anaplastic lymphoma kinase (ALK) inhibitors > L01ED05 Lorlatinib
USP drug classification > Antineoplastics > Molecular Target Inhibitors > Lorlatinib
Therapeutic category of drugs in Japan > 4  Agents affecting cellular function > 42  Antineoplastics > 429  Miscellaneous > 4291  Other Antitumors
Drug groups > Antineoplastic > DG01918  Tyrosine kinase inhibitor > DG03136  ALK inhibitor
Drug groups > Metabolizing enzyme substrate > DG01633  CYP3A/CYP3A4 substrate
Drug groups > Metabolizing enzyme inducer > DG02853  CYP3A/CYP3A4 inducer
Drug groups > Transporter inducer > DG01893  ABCB1 inducer
Drug classes > Antineoplastic > DG03136  ALK inhibitor
Target-based classification of drugs > Protein kinases > Receptor tyrosine kinases (RTK) > INSR family > ROS1
Target-based classification of drugs > Protein kinases > Receptor tyrosine kinases (RTK) > ALK family > ALK (CD246)
Target-based classification of drugs > Protein kinases > Receptor tyrosine kinases (RTK) > ALK family > EML4-ALK [HSA_VAR:238v1]
New drug approvals in the USA [br08319.html] > New molecular entities and new therapeutic biological products
New drug approvals in Europe [br08329.html] > European public assessment reports (EPAR) authorised medicine
New drug approvals in Japan [br08318.html] > Drugs with new active ingredients
New drug approvals in the USA, Europe and Japan [br08328.html] > Approval dates by FDA, EMA and PMDA
Drug metabolizing enzymes and transporters [br08309.html] > Drug metabolizing enzymes
Drug metabolizing enzymes and transporters [br08309.html] > Drug transporters
Pharmacogenomic biomarkers [br08341.html] > Somatic variations in targeted cancer therapies

## Comment
Therapeutic category: 4291
ATC code: L01ED05
Product: D11012<JP/US>

## Cross-references
CAS: 1454846-35-5
PubChem: 346930790
ChEBI: 143117
PDB-CCD: 5P8[PDBj]
